Terpenoid biosynthesis in Gossypium hirsutum (Upland cotton) (Gossypium mexicanum)

Class: Secondary metabolite biosynthesis

Member: (+)-delta-cadinene synthase, gene CDN1, UniProt P93665, EC 4.2.3.13
  (2E,6E)-farnesyl diphosphate = (1S,8aR)-delta-cadinene + diphosphate [RHEA:19525]
  Cofactors: Mg(2+)
  Function: Responsible for the cyclization of trans,trans-farnesyl diphosphate (FPP) to (+)-delta cadinene.
